# Targets of SWI6

Organism: Saccharomyces cerevisiae S288C
Source: Saccharomyces Genome Database

Targets (141):
- SNR84 (snR84), ncRNA: chromatin immunoprecipitation-chip
- YNCP0022W (tA(AGC)P), tRNA-Ala: chromatin immunoprecipitation-chip
- YNCP0018C (tC(GCA)P2), tRNA-Cys: chromatin immunoprecipitation-chip
- YAR009C, truncated gag-pol fusion protein: microarray RNA expression level
- YBL029C-A, uncharacterized protein: chromatin immunoprecipitation-chip
- YBL029W, uncharacterized protein: chromatin immunoprecipitation-chip
- PET9 (YBL030C), ADP/ATP carrier protein PET9: chromatin immunoprecipitation-chip
- SLM4 (YBR077C), Slm4p: chromatin immunoprecipitation-chip
- ECM33 (YBR078W), Ecm33p: chromatin immunoprecipitation-chip
- HCM1 (YCR065W), Hcm1p: chromatin immunoprecipitation-chip
- MCD1 (YDL003W), kleisin alpha: chromatin immunoprecipitation-chip
- CDC7 (YDL017W), serine/threonine protein kinase CDC7: chromatin immunoprecipitation-chip
- ERP3 (YDL018C), Erp3p: chromatin immunoprecipitation-chip
- DUN1 (YDL101C), serine/threonine protein kinase DUN1: chromatin immunoprecipitation-chip
- PCL2 (YDL127W), cyclin PCL2: chromatin immunoprecipitation-chip
- GYP7 (YDL234C), GTPase-activating protein GYP7: microarray RNA expression level
- PDS1 (YDR113C), securin: chromatin immunoprecipitation-chip
- MRX14 (YDR115W), mitochondrial 54S ribosomal protein bL34m MRX14: chromatin immunoprecipitation-chip
- MRX16 (YDR132C), Mrx16p: chromatin immunoprecipitation-chip
- HTB1 (YDR224C), histone H2B: chromatin immunoprecipitation-chip
- HTA1 (YDR225W), histone H2A: chromatin immunoprecipitation-chip
- DIN7 (YDR263C), exodeoxyribonuclease DIN7: chromatin immunoprecipitation-chip
- GIC2 (YDR309C), Gic2p: chromatin immunoprecipitation-chip
- YHP1 (YDR451C), Yhp1p: chromatin immunoprecipitation-chip
- PPN1 (YDR452W), endopolyphosphatase: chromatin immunoprecipitation-chip
- GIN4 (YDR507C), protein kinase GIN4: chromatin immunoprecipitation-chip
- AGE1 (YDR524C), GTPase-activating protein AGE1: chromatin immunoprecipitation-chip
- YDR524C-B, uncharacterized protein: chromatin immunoprecipitation-chip
- YDR524W-C, uncharacterized protein: chromatin immunoprecipitation-chip
- SNA2 (YDR525W-A), Sna2p: chromatin immunoprecipitation-chip
- RBA50 (YDR527W), Rba50p: chromatin immunoprecipitation-chip
- HLR1 (YDR528W), Hlr1p: chromatin immunoprecipitation-chip
- IRC22 (YEL001C), Irc22p: chromatin immunoprecipitation-chip
- UTR2 (YEL040W), chitin transglycosylase UTR2: chromatin immunoprecipitation-chip
- PRB1 (YEL060C), proteinase B: microarray RNA expression level
- MNN1 (YER001W), alpha-1,3-mannosyltransferase MNN1: chromatin immunoprecipitation-chip
- NOP16 (YER002W), Nop16p: microarray RNA expression level
- KRE29 (YER038C), Smc5-Smc6 complex subunit KRE29: microarray RNA expression level
- CAJ1 (YER048C), Caj1p: microarray RNA expression level
- RNR1 (YER070W), ribonucleotide-diphosphate reductase subunit RNR1: chromatin immunoprecipitation-chip
- SWI4 (YER111C), SBF complex DNA-binding subunit SWI4: chromatin immunoprecipitation-chip
- LSM4 (YER112W), U6 snRNA complex subunit LSM4: chromatin immunoprecipitation-chip
- YER158C, uncharacterized protein: microarray RNA expression level
- YER159C-A, gag protein: microarray RNA expression level
- MPT5 (YGL178W), Mpt5p: chromatin immunoprecipitation-chip
- TOS3 (YGL179C), serine/threonine protein kinase TOS3: chromatin immunoprecipitation-chip
- HXK2 (YGL253W), hexokinase 2: chromatin immunoprecipitation-chip
- MSB2 (YGR014W), Msb2p: chromatin immunoprecipitation-chip
- YGR027W-A, gag protein: microarray RNA expression level
- BUD9 (YGR041W), Bud9p: chromatin immunoprecipitation-chip
- CLB6 (YGR109C), B-type cyclin CLB6: chromatin immunoprecipitation-chip
- YGR109W-A, gag protein: chromatin immunoprecipitation-chip
- YGR109W-B, gag-pol fusion protein: chromatin immunoprecipitation-chip
- RNR4 (YGR180C), ribonucleotide-diphosphate reductase subunit RNR4: chromatin immunoprecipitation-chip
- CRH1 (YGR189C), transglycosylase: chromatin immunoprecipitation-chip
- TOS2 (YGR221C), Tos2p: chromatin immunoprecipitation-chip
- PET54 (YGR222W), Pet54p: chromatin immunoprecipitation-chip
- SCW4 (YGR279C), putative family 17 glucosidase: chromatin immunoprecipitation-chip
- YHL009W-A, gag protein: microarray RNA expression level
- GIC1 (YHR061C), Gic1p: chromatin immunoprecipitation-chip
- ARO9 (YHR137W), aromatic-amino-acid:2-oxoglutarate transaminase: microarray RNA expression level
- SKG6 (YHR149C), Skg6p: chromatin immunoprecipitation-chip
- PEX28 (YHR150W), Pex28p: chromatin immunoprecipitation-chip
- IRR1 (YIL026C), cohesin subunit IRR1: chromatin immunoprecipitation-chip
- VHR1 (YIL056W), Vhr1p: chromatin immunoprecipitation-chip
- SIM1 (YIL123W), putative glucosidase SIM1: chromatin immunoprecipitation-chip
- PRY1 (YJL079C), sterol-binding protein: microarray RNA expression level
- SRS2 (YJL092W), DNA helicase SRS2: chromatin immunoprecipitation-chip
- TOK1 (YJL093C), Tok1p: chromatin immunoprecipitation-chip
- ASF1 (YJL115W), nucleosome assembly factor ASF1: chromatin immunoprecipitation-chip
- NCA3 (YJL116C), SUN family protein NCA3: chromatin immunoprecipitation-chip
- MNN5 (YJL186W), alpha-1,2-mannosyltransferase MNN5: chromatin immunoprecipitation-chip
- SWE1 (YJL187C), tyrosine protein kinase SWE1: chromatin immunoprecipitation-chip
- CDC6 (YJL194W), AAA family ATPase CDC6: chromatin immunoprecipitation-chip
- ELO1 (YJL196C), fatty acid elongase ELO1: chromatin immunoprecipitation-chip
- KCH1 (YJR054W), Kch1p: chromatin immunoprecipitation-chip
- YKL096C-B, uncharacterized protein: chromatin immunoprecipitation-chip
- CWP1 (YKL096W), Cwp1p: chromatin immunoprecipitation-chip; microarray RNA expression level
- CWP2 (YKL096W-A), Cwp2p: chromatin immunoprecipitation-chip
- YKL097C, uncharacterized protein: microarray RNA expression level
- UTH1 (YKR042W), SUN family protein UTH1: chromatin immunoprecipitation-chip
- PXL1 (YKR090W), Pxl1p: microarray RNA expression level
- SPT8 (YLR055C), SAGA complex subunit SPT8: chromatin immunoprecipitation-chip
- ERG3 (YLR056W), C-5 sterol desaturase: chromatin immunoprecipitation-chip
- CDC45 (YLR103C), DNA replication initiation factor CDC45: chromatin immunoprecipitation-chip
- LCL2 (YLR104W), Lcl2p: chromatin immunoprecipitation-chip
- YLR297W, uncharacterized protein: microarray RNA expression level
- ECM38 (YLR299W), gamma-glutamyltransferase: microarray RNA expression level
- EXG1 (YLR300W), glucan 1,3-beta-glucosidase: chromatin immunoprecipitation-chip
- TMA10 (YLR327C), Tma10p: microarray RNA expression level
- MID2 (YLR332W), Mid2p: chromatin immunoprecipitation-chip
- DIF1 (YLR437C), Dif1p: chromatin immunoprecipitation-chip
- CAR2 (YLR438W), ornithine-oxo-acid transaminase: chromatin immunoprecipitation-chip
- YOX1 (YML027W), Yox1p: chromatin immunoprecipitation-chip
- YML040W, gag protein: microarray RNA expression level
- YML045W, gag-pol fusion protein: microarray RNA expression level
- YML045W-A, gag protein: microarray RNA expression level
- TSL1 (YML100W), trehalose 6-phosphate synthase/phosphatase complex subunit: chromatin immunoprecipitation-chip
- YML100W-A, uncharacterized protein: chromatin immunoprecipitation-chip
- CUE4 (YML101C), Cue4p: chromatin immunoprecipitation-chip
- ADI1 (YMR009W), acireductone dioxygenase (Ni2+-requiring): microarray RNA expression level
- SOK2 (YMR016C), Sok2p: chromatin immunoprecipitation-chip
- SPO20 (YMR017W), Spo20p: chromatin immunoprecipitation-chip
- YMR051C, gag protein: microarray RNA expression level
- GID8 (YMR135C), glucose-induced degradation complex subunit GID8: chromatin immunoprecipitation-chip
- GAT2 (YMR136W), Gat2p: chromatin immunoprecipitation-chip
- SPT21 (YMR179W), Spt21p: chromatin immunoprecipitation-chip
- CLN1 (YMR199W), cyclin CLN1: chromatin immunoprecipitation-chip
- ATR2 (YMR279C), Atr2p: chromatin immunoprecipitation-chip
- SCW10 (YMR305C), putative family 17 glucosidase: chromatin immunoprecipitation-chip
- FKS3 (YMR306W), putative 1,3-beta-D-glucan synthase: chromatin immunoprecipitation-chip
- GAS1 (YMR307W), 1,3-beta-glucanosyltransferase GAS1: chromatin immunoprecipitation-chip
- BOP3 (YNL042W), Bop3p: microarray RNA expression level
- BNI5 (YNL166C), Bni5p: microarray RNA expression level
- PDR16 (YNL231C), phosphatidylinositol transporter: chromatin immunoprecipitation-chip
- TOF1 (YNL273W), Tof1p: chromatin immunoprecipitation-chip
- GOR1 (YNL274C), glyoxylate reductase: chromatin immunoprecipitation-chip
- YNL284C-A, gag protein: microarray RNA expression level
- PCL1 (YNL289W), Pcl1p: chromatin immunoprecipitation-chip
- CLA4 (YNL298W), serine/threonine protein kinase CLA4: chromatin immunoprecipitation-chip
- TOS6 (YNL300W), Tos6p: microarray RNA expression level
- NRM1 (YNR009W), Nrm1p: chromatin immunoprecipitation-chip
- AGA1 (YNR044W), Aga1p: chromatin immunoprecipitation-chip; microarray RNA expression level
- SKM1 (YOL113W), putative serine/threonine protein kinase SKM1: chromatin immunoprecipitation-chip
- PTH4 (YOL114C), Pth4p: chromatin immunoprecipitation-chip
- CDC21 (YOR074C), thymidylate synthase: chromatin immunoprecipitation-chip
- UFE1 (YOR075W), Ufe1p: chromatin immunoprecipitation-chip
- ENV9 (YOR246C), Env9p: chromatin immunoprecipitation-chip
- SRL1 (YOR247W), Srl1p: chromatin immunoprecipitation-chip
- YOR338W, uncharacterized protein: microarray RNA expression level
- NDD1 (YOR372C), Ndd1p: chromatin immunoprecipitation-chip
- NUD1 (YOR373W), Nud1p: chromatin immunoprecipitation-chip
- AMF1 (YOR378W), Amf1p: chromatin immunoprecipitation-chip
- LCL1 (YPL056C), Lcl1p: chromatin immunoprecipitation-chip
- SSU1 (YPL092W), Ssu1p: microarray RNA expression level
- SVS1 (YPL163C), Svs1p: chromatin immunoprecipitation-chip
- YPL257W-A, gag protein: microarray RNA expression level
- CLB5 (YPR120C), B-type cyclin CLB5: chromatin immunoprecipitation-chip
- THI22 (YPR121W), putative phosphomethylpyrimidine kinase: chromatin immunoprecipitation-chip
- KRE6 (YPR159W), beta-glucan synthesis-associated protein KRE6: chromatin immunoprecipitation-chip
- ATG13 (YPR185W), serine/threonine protein kinase regulatory subunit ATG13: chromatin immunoprecipitation-chip

Regulator gene: YLR182W, transcriptional regulator SWI6
